iJN678: Sulfur Cysteine and methionine metabolism
Organism: Synechocystis sp. PCC 6803
19 reactions and 18 genes.

reaction | equation | compartment | EC | gene rule | PMID
Sulfate adenylyltransferase | ATP + H+ + Sulfate -> Adenosine 5'-phosphosulfate + Diphosphate | cytosol | 2.7.7.4 | met3 | -
Adenylyl-sulfate kinase | Adenosine 5'-phosphosulfate + ATP -> ADP + H+ + 3'-Phosphoadenylyl sulfate | cytosol | 2.7.1.25 | cysC | -
Phosphoadenylyl-sulfate reductase (thioredoxin) | 3'-Phosphoadenylyl sulfate + Reduced thioredoxin -> 2 H+ + Adenosine 3',5'-bisphosphate + Sulfite + Oxidized thioredoxin | cytosol | 1.8.4.8 | cysH | -
3',5'-bisphosphate nucleotidase | H2O + Adenosine 3',5'-bisphosphate -> AMP + Phosphate | cytosol | 3.1.3.7, 3.1.3.97 | cysQ | -
Ferredoxin-sulfite reductase | 6 Reduced ferredoxin + 8 H+ + Sulfite -> 6 Oxidized ferredoxin + 3 H2O + Hydrogen sulfide | cytosol | 1.8.7.1 | sir | -
Cysteine synthase | O-Acetyl-L-serine + Hydrogen sulfide -> Acetate + L-Cysteine + H+ | cytosol | 2.5.1.47, 2.5.1.65 | cysK or cysM | -
Cysteine transaminase | 2-Oxoglutarate + L-Cysteine <-> L-Glutamate + Mercaptopyruvate | cytosol | 2.6.1.3, 2.6.1.1 | aspC | -
Cysteinyl-tRNA synthetase | ATP + L-Cysteine + TRNA(Cys) -> AMP + L-Cysteinyl-tRNA(Cys) + Diphosphate | cytosol | 6.1.1.16, 6.1.1.15 | cysS | -
O acetylhomoserine  thiol  lyase | O Acetyl L homoserine + Hydrogen sulfide -> Acetate + H+ + L-Homocysteine | cytosol | 2.5.1.49 | - | -
Methionine synthase | 5-Methyltetrahydrofolate + L-Homocysteine -> H+ + L-Methionine + 5,6,7,8-Tetrahydrofolate | cytosol | 2.1.1.13 | metH | -
Methionine adenosyltransferase | ATP + H2O + L-Methionine -> S-Adenosyl-L-methionine + Phosphate + Diphosphate | cytosol | 2.5.1.6 | metX | -
DNA (cytosine-5-)-methyltransferase | S-Adenosyl-L-methionine + DNA -> S-Adenosyl-L-homocysteine + DNA 5-methylcytosine + H+ | cytosol | 2.1.1.37 | slr0214 | -
Adenosylhomocysteinase | S-Adenosyl-L-homocysteine + H2O -> Adenosine + L-Homocysteine | cytosol | 3.3.1.1 | ahcY | -
Methionyl-tRNA synthetase | ATP + L-Methionine + TRNA(Met) -> AMP + L-Methionyl-tRNA (Met) + Diphosphate | cytosol | 6.1.1.10 | metS | -
Methionyl-tRNA formyltransferase | 10-Formyltetrahydrofolate + L-Methionyl-tRNA (Met) -> N-Formylmethionyl-tRNA + H+ + 5,6,7,8-Tetrahydrofolate | cytosol | 2.1.2.9 | fmt | -
Serine O-acetyltransferase | Acetyl-CoA + L-Serine -> O-Acetyl-L-serine + CoA | cytosol | 2.3.1.30 | cysE | -
Homoserine O trans acetylase | Acetyl-CoA + L-Homoserine -> O Acetyl L homoserine + CoA | cytosol | 2.3.1.31 | - | -
5  methylthioadenosine phosphorylase | 5-Methylthioadenosine + Phosphate -> 5-Methylthio-5-deoxy-D-ribose 1-phosphate + Adenine | cytosol | 2.4.2.28 | sll0135 | -
5-methylthioribose-1-phosphate isomerase | 5-Methylthio-5-deoxy-D-ribose 1-phosphate -> 5-Methylthio-5-deoxy-D-ribulose 1-phosphate | cytosol | 5.3.1.23 | slr1938 | -